Compound: Spinosin
KEGG compound C17834

[Properties]
* Formula: C28H32O15
* Exact mass: 608.1741
* Mol weight: 608.54

[Classification]
* Lipids > PK  Polyketides > PK12 Flavonoids > PK1211 Flavones and Flavonols
* Glycosides > C-glycosides

[Cross-references]
* CAS: 72063-39-9
* PubChem: 96024126
* ChEBI: 81360
* LIPIDMAPS: LMPK12110988
* KNApSAcK: C00006268
* J-GLOBAL: J444.982G
